OptFlux repository model iCyn731: Pentose phosphate pathway
Organism: an organism that the file does not name
15 reactions and 16 genes.
The model file names no subsystems; reactions are grouped by the subsystem or pathway that their identifiers have in BiGG, VMH, KEGG or MetaCyc, so a group may be only a fragment of its pathway.

reaction | equation | compartment | EC | gene rule | PMID
rxn00778: D-Ribose 1,5-phosphomutase | Ribose 1-phosphate ⇌ ribose-5-phosphate | cytosol | 5.4.2.7 | Cyan7425_0424 | -
rxn00770: ATP:D-ribose-5-phosphate pyrophosphotransferase | ATP + ribose-5-phosphate ⇌ H+ + AMP + PRPP | cytosol | 2.7.6.1 | Cyan7425_4733 | -
rxn00777: D-Ribose-5-phosphate ketol-isomerase | ribose-5-phosphate ⇌ D-Ribulose5-phosphate | cytosol | 5.3.1.6 | Cyan7425_4885 | -
rxn01115: 6-Phospho-D-gluconate:NADP+ 2-oxidoreductase (decarboxylating) | NADP + 6-Phospho-D-gluconate ⇌ NADPH + CO2 + D-Ribulose5-phosphate | cytosol | 1.1.1.44 | Cyan7425_1582 | -
rxn01116: D-Ribulose-5-phosphate 3-epimerase | D-Ribulose5-phosphate ⇌ D-Xylulose5-phosphate | cytosol | 5.1.3.1 | Cyan7425_1996 | -
rxn01187: D-Xylulose 5-phosphate D-glyceraldehyde-3-phosphate-lyase | H+ + Phosphate + D-Xylulose5-phosphate → H2O + Acetylphosphate + Glyceraldehyde3-phosphate | cytosol | 4.1.2.9 | Cyan7425_0802 or Cyan7425_2009 | -
rxn01200: Sedoheptulose-7-phosphate:D-glyceraldehyde-3-phosphate | Sedoheptulose7-phosphate + Glyceraldehyde3-phosphate ⇌ ribose-5-phosphate + D-Xylulose5-phosphate | cytosol | 2.2.1.1 | Cyan7425_4511 or Cyan7425_4506 | -
rxn01333: Sedoheptulose-7-phosphate:D-glyceraldehyde-3-phosphate | Sedoheptulose7-phosphate + Glyceraldehyde3-phosphate ⇌ D-fructose-6-phosphate + D-Erythrose4-phosphate | cytosol | 2.2.1.2 | Cyan7425_3428 | -
rxn00784: 2-Deoxy-D-ribose-5-phosphate acetaldehyde-lyase | deoxyribose-5-phosphate → Acetaldehyde + Glyceraldehyde3-phosphate | cytosol | 4.1.2.4 | Cyan7425_0977 | -
rxn01476: 6-Phospho-D-glucono-1,5-lactone lactonohydrolase | H2O + 6-phospho-D-glucono-1-5-lactone → H+ + 6-Phospho-D-gluconate | cytosol | 3.1.1.31 | Cyan7425_2709 | -
rxn03884: 2-dehydro-3-deoxy-D-gluconate-6-phosphate | 2-Keto-3-deoxy-6-phosphogluconate → Pyruvate + Glyceraldehyde3-phosphate | cytosol | 4.1.2.14 | Cyan7425_4279 | -
rxn08647: glycerate kinase | ATP + Glycerate → ADP + 2-Phospho-D-glycerate | cytosol | 2.7.1.31 | Cyan7425_0459 | -
rxn01109: beta-D-Glucose:NADP+ 1-oxoreductase | NADP + beta-D-Glucose → H+ + NADPH + Gluconolactone | cytosol | 1.1.1.47 | Cyan7425_1811 | -
rxn01107: D-Glucono-1,5-lactone lactonohydrolase | H2O + Gluconolactone → H+ + GLCN | cytosol | 3.1.1.17 | Cyan7425_1813 | -
rxn01108: beta-D-Glucose:NAD+ 1-oxoreductase | NAD + beta-D-Glucose → NADH + H+ + Gluconolactone | cytosol | 1.1.1.47 | Cyan7425_1811 | -